MNXR203967: reaction in the MetaNetX namespace

Reaction: (R)-3-Hydroxytetradecanoyl-[acyl-carrier protein] + NADP(+) = 3-Oxotetradecanoyl-[acyl-carrier protein] + NADPH
Not balanced or not checked.

The same reaction in each source database:
- VMH 3OAR140: Nicotinamide adenine dinucleotide phosphate - reduced + h + 3-Oxotetradecanoyl-[acyl-carrier protein] => Nicotinamide adenine dinucleotide phosphate + (R)-3-Hydroxytetradecanoyl-[acyl-carrier protein]
